Candidate Homo sapiens genes, from OCR of the figure and alias matching: IKBKB, RELB, NFKB2, FADD, NFKB1, TNF, REL, TNFRSF10B, RELA, TNFRSF10A, TNFRSF1A, FAS, TNFSF10

Caption: Model of the differential regulation of CD95L- and TRAIL-induced apoptosis by TNFR1. TNFR1-induced activation of the classical NFκB pathway results in concomitant upregulation of FLIPL/S and CD95. Although upregulation of FLIPL/S antagonizes TRAIL-induced apoptosis, this effect is overcompensated in context of CD95L-induced signaling by the strong increase in CD95 expression
Paper: TNFR1 and TNFR2 regulate the extrinsic apoptotic pathway in myeloma cells by multiple mechanisms. H Rauert, et al. Cell Death Dis. 2011 Aug;2(8):e194. PMC3181423, F8
Pathway figure: The differential regulation of CD95L- and TRAIL-induced apoptosis by TNFR1
